Reaction catalysed:
- [protein]-peptidylproline (omega=180) = [protein]-peptidylproline (omega=0)
Rhea reactions: [protein]-peptidylproline (omega=180) = [protein]-peptidylproline (omega=0) (RHEA:16237)
Cofactors recorded on its proteins: Ca(2+) (3), Mg(2+) (1)
Pathways recorded on its proteins:
- Protein modification; protein ubiquitination (11)

- Limosilactobacillus reuteri (strain DSM 20016) (Lactobacillus reuteri): tig (A5VJ93)
- Limosilactobacillus reuteri subsp. reuteri (strain JCM 1112) (Lactobacillus reuteri): tig (B2G6R3)
- Listeria innocua serovar 6a (strain ATCC BAA-680 / CLIP 11262): prsA1 (Q92BR2), prsA2 (Q929F4), tig (Q92C85)
- Listeria monocytogenes serotype 4a (strain HCC23): tig (B8DHN8)
- Listeria monocytogenes serotype 4b (strain CLIP80459): tig (C1L2H5)
- Listeria monocytogenes serotype 4b (strain F2365): prsA1 (Q71ZM6), prsA2 (Q71XE6), tig (Q720F5)
- Listeria monocytogenes serovar 1/2a (strain ATCC BAA-679 / EGD-e): prsA1 (Q8Y759), prsA2 (Q8Y557), tig (Q8Y7L0)
- Listeria welshimeri serovar 6b (strain ATCC 35897 / DSM 20650 / CCUG 15529 / CIP 8149 / NCTC 11857 / SLCC 5334 / V8): tig (A0AI70)
- Lottia gigantea (Giant owl limpet): B3A0R0
- Lupinus luteus (European yellow lupine): O49886
- Lysinibacillus sphaericus (strain C3-41): tig (B1HVE6)
- Macaca fascicularis (Crab-eating macaque) (Cynomolgus monkey): PIN1 (Q4R383)
- Macaca mulatta (Rhesus macaque): PPIA (P62940)
- Macrococcoides caseolyticum (strain JCSC5402) (Macrococcus caseolyticus): tig (B9E748)
- Magnetococcus marinus (strain ATCC BAA-1437 / JCM 17883 / MC-1): tig (A0LDT5)
- Malacoplasma penetrans (strain HF-2) (Mycoplasma penetrans): tig (Q8EV76)
- Malus domestica (Apple) (Pyrus malus): PIN1 (Q94G00)
- Mannheimia succiniciproducens (strain KCTC 0769BP / MBEL55E): tig (Q65RF4)
- Maricaulis maris (strain MCS10) (Caulobacter maris): tig (Q0AQ08)
- Maridesulfovibrio salexigens (strain ATCC 14822 / DSM 2638 / NCIMB 8403 / VKM B-1763) (Desulfovibrio salexigens): tig (C6BVE8)
- Marinobacter nauticus (strain ATCC 700491 / DSM 11845 / VT8) (Marinobacter aquaeolei): tig (A1U1Q4)
- Marinomonas sp. (strain MWYL1): tig (A6VW19)
- Mesomycoplasma hyopneumoniae (strain 232) (Mycoplasma hyopneumoniae): tig (Q601G9)
- Mesomycoplasma hyopneumoniae (strain 7448) (Mycoplasma hyopneumoniae): tig (Q4A8L6)
- Mesomycoplasma hyopneumoniae (strain J / ATCC 25934 / NCTC 10110) (Mycoplasma hyopneumoniae): tig (Q4AAI5)
- Mesoplasma florum (strain ATCC 33453 / NBRC 100688 / NCTC 11704 / L1) (Acholeplasma florum): tig (Q6F159)
- Mesorhizobium japonicum (strain LMG 29417 / CECT 9101 / MAFF 303099) (Mesorhizobium loti (strain MAFF 303099)): tig (Q98LE8)
- Methanocaldococcus jannaschii (strain ATCC 43067 / DSM 2661 / JAL-1 / JCM 10045 / NBRC 100440) (Methanococcus jannaschii): MJ0825 (Q58235), MJ0278 (Q57726)
- Methanothermobacter thermautotrophicus (strain ATCC 29096 / DSM 1053 / JCM 10044 / NBRC 100330 / Delta H) (Methanobacterium thermoautotrophicum): MTH_1125 (O27197)
- Methanothermococcus thermolithotrophicus (Methanococcus thermolithotrophicus): O52980
- Methylibium petroleiphilum (strain ATCC BAA-1232 / LMG 22953 / PM1): tig (A2SFB4)
- Methylobacillus flagellatus (strain ATCC 51484 / DSM 6875 / VKM B-1610 / KT): surA (Q1GZC0), tig (Q1H1G1)
- Methylobacterium nodulans (strain LMG 21967 / CNCM I-2342 / ORS 2060): tig (B8IN25)
- Methylobacterium radiotolerans (strain ATCC 27329 / DSM 1819 / JCM 2831 / NBRC 15690 / NCIMB 10815 / 0-1): tig (B1LV84)
- Methylobacterium sp. (strain 4-46): tig (B0UD17)
- Methylocella silvestris (strain DSM 15510 / CIP 108128 / LMG 27833 / NCIMB 13906 / BL2): tig (B8EIL1)
- Methylococcus capsulatus (strain ATCC 33009 / NCIMB 11132 / Bath): surA (Q60B78)
- Methylorubrum extorquens (strain CM4 / NCIMB 13688) (Methylobacterium extorquens): tig (B7KNS9)
- Methylorubrum extorquens (strain PA1) (Methylobacterium extorquens): tig (A9W5F4)
- Methylorubrum populi (strain ATCC BAA-705 / NCIMB 13946 / BJ001) (Methylobacterium populi): tig (B1Z9C6)
- Microcystis aeruginosa (strain NIES-843 / IAM M-2473): tig (B0JL93)
- Moorella thermoacetica (strain ATCC 39073 / JCM 9320): tig (Q2RL32)
- Mus musculus (Mouse): Fkbp10 (Q61576), Fkbp11 (Q9D1M7), Fkbp14 (P59024), Fkbp1a (P26883), Fkbp1b (Q9Z2I2), Fkbp2 (P45878), Fkbp3 (Q62446), Fkbp4 (P30416), Fkbp5 (Q64378), Fkbp7 (O54998), Fkbp8 (O35465), Fkbp9 (Q9Z247), Nktr (P30415), Pin1 (Q9QUR7), Pin4 (Q9CWW6), Ppia (P17742), Ppib (P24369), Ppic (P30412), Ppid (Q9CR16), Ppie (Q9QZH3), Ppif (Q99KR7), Ppig (A2AR02), Ppih (Q9D868), Ppil1 (Q9D0W5), Ppil3 (Q9D6L8), Ppil4 (Q9CXG3), Ppwd1 (Q8CEC6), Ptpa (P58389)
- Mycobacterium avium (strain 104): tig (A0QDF1)
- Mycobacterium bovis (strain ATCC BAA-935 / AF2122/97): ppiA (P65763), tig (Q7TYJ1)
- Mycobacterium bovis (strain BCG / Pasteur 1173P2): tig (A1KLF8)
- Mycobacterium bovis (strain BCG / Tokyo 172 / ATCC 35737 / TMC 1019): tig (C1AES9)
- Mycobacterium leprae (strain Br4923): tig (B8ZRP5)
- Mycobacterium leprae (strain TN): ppiA (Q9CDE9), ppiB (P46697), tig (Q9CBY2)
- Mycobacterium marinum (strain ATCC BAA-535 / M): tig (B2HNG6)
- Mycobacterium sp. (strain JLS): tig (A3Q2I4)
- Mycobacterium sp. (strain KMS): tig (A1UJ38)
- Mycobacterium sp. (strain MCS): tig (Q1B5Z8)
- Mycobacterium tuberculosis (strain ATCC 25177 / H37Ra): tig (A5U5F8)
- Mycobacterium tuberculosis (strain ATCC 25618 / H37Rv): ppiA (P9WHW3), ppiB (P9WHW1), tig (P9WG55)
- Mycobacterium tuberculosis (strain CDC 1551 / Oshkosh): ppiA (P9WHW2), ppiB (P9WHW0), tig (P9WG54)
- Mycobacterium ulcerans (strain Agy99): tig (A0PU35)
- Mycobacteroides abscessus (strain ATCC 19977 / DSM 44196 / CCUG 20993 / CIP 104536 / JCM 13569 / NCTC 13031 / TMC 1543 / L948) (Mycobacterium abscessus): tig (B1MMV3)
- Mycolicibacterium gilvum (strain PYR-GCK) (Mycobacterium gilvum (strain PYR-GCK)): tig (A4T2P3)
- Mycolicibacterium paratuberculosis (strain ATCC BAA-968 / K-10) (Mycobacterium paratuberculosis): tig (Q73XM7)
- Mycolicibacterium smegmatis (strain ATCC 700084 / mc(2)155) (Mycobacterium smegmatis): tig (A0R199)
- Mycolicibacterium vanbaalenii (strain DSM 7251 / JCM 13017 / BCRC 16820 / KCTC 9966 / NRRL B-24157 / PYR-1) (Mycobacterium vanbaalenii): tig (A1TCB8)
- Mycoplasma capricolum subsp. capricolum (strain California kid / ATCC 27343 / NCTC 10154): tig (Q2SRX4)
- Mycoplasma mobile (strain ATCC 43663 / 163K / NCTC 11711) (Mesomycoplasma mobile): tig (Q6KIK5)
- Mycoplasma mycoides subsp. mycoides SC (strain CCUG 32753 / NCTC 10114 / PG1): tig (Q6MTF5)
- Mycoplasmoides gallisepticum (strain R(low / passage 15 / clone 2)) (Mycoplasma gallisepticum): tig (Q7NBA6)
- Mycoplasmoides genitalium (strain ATCC 33530 / DSM 19775 / NCTC 10195 / G37) (Mycoplasma genitalium): tig (P47480)
- Mycoplasmoides pneumoniae (strain ATCC 29342 / M129 / Subtype 1) (Mycoplasma pneumoniae): tig (P75454)
- Mycoplasmopsis pulmonis (strain UAB CTIP) (Mycoplasma pulmonis): tig (Q98R01)
- Mycoplasmopsis synoviae (strain 53) (Mycoplasma synoviae): tig (Q4A5G1)
- Mycosarcoma maydis (Corn smut fungus) (Ustilago maydis): CWC27 (Q4P7H2), FPR4 (Q4PIN7), CPR6 (Q4P0V4), CYP3 (Q4P6X6), CYP8 (Q4P555), CYP10 (Q4PCH8), CYP6 (P0C196), RRD1 (Q4P4W3), RRD2 (Q4PCR0)
- Myxococcus xanthus (strain DK1622): tig (Q1DAT1)
- Naegleria fowleri (Brain eating amoeba): P84342
- Natranaerobius thermophilus (strain ATCC BAA-1301 / DSM 18059 / JW/NM-WN-LF): tig (B2A157)
- Neisseria gonorrhoeae (strain ATCC 700825 / FA 1090): tig (Q5F915)
- Neisseria gonorrhoeae (strain NCCP11945): tig (B4RMG6)
- Neisseria meningitidis serogroup A / serotype 4A (strain DSM 15465 / Z2491): fbp (P56989), tig (Q9JU32)
- Neisseria meningitidis serogroup B (strain ATCC BAA-335 / MC58): fkpA (Q9JYI8), fbp (P0A0W2), tig (Q9JZ37)
- Neisseria meningitidis serogroup C: fbp (P0A0W3)
- Neisseria meningitidis serogroup C (strain 053442): tig (A9LZP0)
- Neisseria meningitidis serogroup C / serotype 2a (strain ATCC 700532 / DSM 15464 / FAM18): tig (A1KUE0)
- Neospora caninum (Coccidian parasite): P84343
- Neurospora crassa (strain ATCC 24698 / 74-OR23-1A / CBS 708.71 / DSM 1257 / FGSC 987): cwc-27 (Q7SBX8), csr-1 (P10255), fkr-2 (P20080), fkr-3 (Q6M981), fkr-5 (O60046), fkr-4 (Q7SCN0), ppi-5 (Q7RYY4), cpr2 (Q7S7Z6), cyp41 (Q9P3X9), cyp-3 (Q7SG06), ppi-1 (Q7SF72), ppi-2 (Q7RXA6), cyp-10 (Q6MWS8), cyp-6 (Q871A4), rrd-1 (Q7S6M5), rrd-2 (Q7SEF9), ssp-1 (O60045)
- Nitratidesulfovibrio vulgaris (strain ATCC 29579 / DSM 644 / CCUG 34227 / NCIMB 8303 / VKM B-1760 / Hildenborough) (Desulfovibrio vulgaris): tig (Q72CE9)
- Nitratidesulfovibrio vulgaris (strain DP4) (Desulfovibrio vulgaris): tig (A1VE86)
- Nitratidesulfovibrio vulgaris (strain DSM 19637 / Miyazaki F) (Desulfovibrio vulgaris): tig (B8DNL3)
- Nitratiruptor sp. (strain SB155-2): tig (A6Q1C0)
- Nitrobacter hamburgensis (strain DSM 10229 / NCIMB 13809 / X14): tig (Q1QL75)
- Nitrobacter winogradskyi (strain ATCC 25391 / DSM 10237 / CIP 104748 / NCIMB 11846 / Nb-255): tig (Q3SRD1)
- Nitrosococcus oceani (strain ATCC 19707 / BCRC 17464 / JCM 30415 / NCIMB 11848 / C-107): surA (Q3JAF1), tig (Q3JAJ7)
- Nitrosomonas europaea (strain ATCC 19718 / CIP 103999 / KCTC 2705 / NBRC 14298): surA (Q82W17), tig (Q82Y58)
- Nitrosomonas eutropha (strain DSM 101675 / C91 / Nm57): tig (Q0AJI1)
- Nitrosospira multiformis (strain ATCC 25196 / NCIMB 11849 / C 71): surA (Q2YBP3), tig (Q2Y6I9)
- Nocardia farcinica (strain IFM 10152): tig (Q5Z064)
- Nocardioides sp. (strain ATCC BAA-499 / JS614): tig (A1SME5)
- Nomascus leucogenys (Northern white-cheeked gibbon) (Hylobates leucogenys): PPIA (Q0ZQK7)
- Nostoc punctiforme (strain ATCC 29133 / PCC 73102): tig (B2IT89)
- Nostoc sp. (strain PCC 7120 / SAG 25.82 / UTEX 2576): tig (Q8YQX9)
- Novosphingobium aromaticivorans (strain ATCC 700278 / DSM 12444 / CCUG 56034 / CIP 105152 / NBRC 16084 / F199): tig (Q2G3S9)
- Oceanobacillus iheyensis (strain DSM 14371 / CIP 107618 / JCM 11309 / KCTC 3954 / HTE831): prsA (Q8CXK4), tig (Q8CXB7)
- Oenococcus oeni (Leuconostoc oenos): tig (Q9RLJ3)
- Oenococcus oeni (strain ATCC BAA-331 / PSU-1): tig (Q04D98)
- Oleidesulfovibrio alaskensis (strain ATCC BAA-1058 / DSM 17464 / G20) (Desulfovibrio alaskensis): tig (Q30Z77)
- Onion yellows phytoplasma (strain OY-M): tig (Q6YQC6)
- Opitutus terrae (strain DSM 11246 / JCM 15787 / PB90-1): tig (B1ZW06)
- Orpinomyces sp. (strain PC-2): CYPB (Q01490)
- Oryctolagus cuniculus (Rabbit): FKBP1A (P62943), FKBP1B (Q8HYX6), FKBP3 (O46638), FKBP4 (P27124), PPIA (Q9TTC6), PTPA (Q28717)
- Paenarthrobacter aurescens (strain TC1): tig (A1R7A5)
- Pan paniscus (Pygmy chimpanzee) (Bonobo): PPIA (Q0ZQL2)
- Pan troglodytes (Chimpanzee): PPIA (Q0ZQL1)
- Papio anubis (Olive baboon): PPIA (P62941)
- Paraburkholderia phymatum (strain DSM 17167 / CIP 108236 / LMG 21445 / STM815) (Burkholderia phymatum): tig (B2JGL4)
- Paraburkholderia phytofirmans (strain DSM 17436 / LMG 22146 / PsJN) (Burkholderia phytofirmans): tig (B2T3Z9)
- Paraburkholderia xenovorans (strain LB400): surA (Q145L3), tig (Q13Z16)
- Paracidovorax citrulli (strain AAC00-1) (Acidovorax citrulli): tig (A1TM63)
- Paracoccus denitrificans (strain Pd 1222): tig (A1B0F4)
- Parafrankia sp. (strain EAN1pec): tig (A8L1X3)
- Paramagnetospirillum magneticum (strain ATCC 700264 / AMB-1) (Magnetospirillum magneticum): tig (Q2W3H8)
- Paramecium primaurelia: O00845
- Parasynechococcus marenigrum (strain WH8102): tig (Q7UA35)
- Parvibaculum lavamentivorans (strain DS-1 / DSM 13023 / NCIMB 13966): tig (A7HY57)
- Pasteurella multocida (strain Pm70): slyD (Q9CKP2), tig (P57980)
- Pectobacterium atrosepticum (strain SCRI 1043 / ATCC BAA-672) (Erwinia carotovora subsp. atroseptica): surA (Q6D0E2), tig (Q6D828)
- Pectobacterium carotovorum subsp. carotovorum (strain PC1): tig (C6DB54)
- Pediococcus pentosaceus (strain ATCC 25745 / CCUG 21536 / LMG 10740 / 183-1w): prsA (Q03GD4), tig (Q03F26)
- Pelagibacter ubique (strain HTCC1062): tig (Q4FM95)
- Pelobacter propionicus (strain DSM 2379 / NBRC 103807 / OttBd1): tig (A1AN86)
- Pelodictyon phaeoclathratiforme (strain DSM 5477 / BU-1): tig (B4SFE7)
- Pelotomaculum thermopropionicum (strain DSM 13744 / JCM 10971 / SI): tig (A5D446)
- Penicillium glabrum (Penicillium frequentans): P85444
- Photobacterium profundum (strain SS9): surA (Q6LV39), tig (Q6LNV9)
- Photorhabdus laumondii subsp. laumondii (strain DSM 15139 / CIP 105565 / TT01) (Photorhabdus luminescens subsp. laumondii): surA (Q7N8V5), tig (Q7N0L2)
- Picosynechococcus sp. (strain ATCC 27264 / PCC 7002 / PR-6) (Agmenellum quadruplicatum): tig (B1XL18)
- Pinus pinaster (Maritime pine): P81104
- Plasmodium falciparum (isolate 3D7): FKBP35 (Q8I4V8)
- Podospora anserina (Pleurage anserina): FPR2 (Q86ZF2)
- Polaromonas naphthalenivorans (strain CJ2): tig (A1VRH9)
- Polaromonas sp. (strain JS666 / ATCC BAA-500): surA (Q121Q4), tig (Q12BY3)
- Polynucleobacter asymbioticus (strain DSM 18221 / CIP 109841 / QLW-P1DMWA-1) (Polynucleobacter necessarius subsp. asymbioticus): tig (A4SXD5)
- Polynucleobacter necessarius subsp. necessarius (strain STIR1): tig (B1XUT0)
- Pongo abelii (Sumatran orangutan) (Pongo pygmaeus abelii): FKBP14 (Q5R941), FKBP5 (Q5RF88), FKBP7 (Q5RET2), PPIE (Q5R723), PPWD1 (Q5NVL7)
- Pongo pygmaeus (Bornean orangutan): PPIA (Q5R8S7)
- Porphyromonas gingivalis (strain ATCC 33277 / DSM 20709 / CIP 103683 / JCM 12257 / NCTC 11834 / 2561): bamJ (B2RH82)
- Prochlorococcus marinus (strain AS9601): tig (A2BTN6)
- Prochlorococcus marinus (strain MIT 9211): tig (A9BD99)
- Prochlorococcus marinus (strain MIT 9215): tig (A8G7G0)
- Prochlorococcus marinus (strain MIT 9301): tig (A3PFE3)
- Prochlorococcus marinus (strain MIT 9303): tig (A2C5R7)
- Prochlorococcus marinus (strain MIT 9312): tig (Q317Y7)
- Prochlorococcus marinus (strain MIT 9313): tig (Q7V991)
- Prochlorococcus marinus (strain MIT 9515): tig (A2BZ41)
- Prochlorococcus marinus (strain NATL1A): tig (A2C5C0)
- Prochlorococcus marinus (strain NATL2A): tig (Q46ID5)
- Prochlorococcus marinus (strain SARG / CCMP1375 / SS120): tig (Q7V9L7)
- Prochlorococcus marinus subsp. pastoris (strain CCMP1986 / NIES-2087 / MED4): tig (Q7UZK8)
- Prosthecochloris aestuarii (strain DSM 271 / SK 413): tig (B4S4S0)
- Proteus mirabilis (strain HI4320): tig (B4EU52)
- Protochlamydia amoebophila (strain UWE25): tig (Q6MBF0)
- Pseudarthrobacter chlorophenolicus (strain ATCC 700700 / DSM 12829 / CIP 107037 / JCM 12360 / KCTC 9906 / NCIMB 13794 / A6) (Arthrobacter chlorophenolicus): tig (B8HA36)
- Pseudoalteromonas atlantica (strain T6c / ATCC BAA-1087): surA (Q15QB3), tig (Q15R45)
- Pseudoalteromonas translucida (strain TAC 125): surA (Q3IFD3), tig (Q3IF53)
- Pseudomonas aeruginosa (strain ATCC 15692 / DSM 22644 / CIP 104116 / JCM 14847 / LMG 12228 / 1C / PRS 101 / PAO1): fkl (P30417), ppiA (Q59641), surA (Q9I5U3), tig (Q9I2U2)
- Pseudomonas aeruginosa (strain LESB58): tig (B7VB77)
- Pseudomonas aeruginosa (strain UCBPP-PA14): tig (Q02KU3)
- Pseudomonas entomophila (strain DSM 28517 / CCUG 61470 / CECT 7985 / L48): tig (Q1ICA9)
- Pseudomonas fluorescens: yaaD (P21863)
- Pseudomonas fluorescens (strain ATCC BAA-477 / NRRL B-23932 / Pf-5): surA (Q4K4X7), tig (Q4K9J5)
- Pseudomonas fluorescens (strain Pf0-1): surA (Q3K5T4), tig (Q3K9W8)
- Pseudomonas fluorescens (strain SBW25): tig (C3JYK1)
- Pseudomonas paraeruginosa (strain DSM 24068 / PA7) (Pseudomonas aeruginosa (strain PA7)): tig (A6V720)
- Pseudomonas putida (strain ATCC 47054 / DSM 6125 / CFBP 8728 / NCIMB 11950 / KT2440): surA (Q88QT4), tig (Q88KJ1)
- Pseudomonas putida (strain ATCC 700007 / DSM 6899 / JCM 31910 / BCRC 17059 / LMG 24140 / F1): tig (A5W636)
- Pseudomonas putida (strain GB-1): tig (B0KJG5)
- Pseudomonas putida (strain W619): tig (B1J691)
- Pseudomonas savastanoi pv. phaseolicola (strain 1448A / Race 6) (Pseudomonas syringae pv. phaseolicola (strain 1448A / Race 6)): surA (Q48NT5), tig (Q48KZ1)
- Pseudomonas syringae pv. syringae (strain B728a): surA (Q4ZMG7), tig (Q4ZVM8)
- Pseudomonas syringae pv. tomato (strain ATCC BAA-871 / DC3000): surA (Q88A44), tig (Q87YR5)
- Pseudothermotoga lettingae (strain ATCC BAA-301 / DSM 14385 / NBRC 107922 / TMO) (Thermotoga lettingae): tig (A8F755)
- Psychrobacter arcticus (strain DSM 17307 / VKM B-2377 / 273-4): tig (Q4FQC0)
- Psychrobacter cryohalolentis (strain ATCC BAA-1226 / DSM 17306 / VKM B-2378 / K5): tig (Q1Q8J3)
- Psychrobacter sp. (strain PRwf-1): tig (A5WC71)
- Psychromonas ingrahamii (strain DSM 17664 / CCUG 51855 / 37): tig (A1SUW6)
- Ralstonia nicotianae (strain ATCC BAA-1114 / GMI1000) (Ralstonia solanacearum): surA (Q8Y220), tig (Q8XYP8)
- Rattus norvegicus (Rat): Fkbp1a (Q62658), Fkbp1b (P97534), Fkbp4 (Q9QVC8), Fkbp5 (Q5U2T9), Fkbp8 (Q3B7U9), Fkbp9 (Q66H94), Ppia (P10111), Ppib (P24368), Ppid (Q6DGG0), Ppif (P29117), Ppig (O55035), Ppil3 (Q812D3)
- Renibacterium salmoninarum (strain ATCC 33209 / DSM 20767 / JCM 11484 / NBRC 15589 / NCIMB 2235): tig (A9WUW4)
- Rhizobium etli (strain ATCC 51251 / DSM 11541 / JCM 21823 / NBRC 15573 / CFN 42): tig (Q2K952)
- Rhizobium etli (strain CIAT 652): tig (B3PXV9)
- Rhizobium johnstonii (strain DSM 114642 / LMG 32736 / 3841) (Rhizobium leguminosarum bv. viciae): tig (Q1MHK9)
- Rhizobium leguminosarum bv. trifolii (strain WSM2304): tig (B5ZMH5)
- Rhizobium meliloti (strain 1021) (Ensifer meliloti) (Sinorhizobium meliloti): tig (Q92Q12)
- Rhizobium rhizogenes (strain K84 / ATCC BAA-868) (Agrobacterium radiobacter): tig (B9JEI6)
- Rhizopus delemar (strain RA 99-880 / ATCC MYA-4621 / FGSC 9543 / NRRL 43880) (Mucormycosis agent) (Rhizopus arrhizus var. delemar): cwc27 (P0C1J2), cyp11 (P0C1I9), cyp15 (P0C1J0), cyp5 (P0C1I7), cyp6 (P0C1I8), FKBP2 (P0C1J4), FKBP3 (P0C1J5), FKBP1 (P0C1J3), FKBP4 (P0C1J6), FKBP5 (P0C1J7), pin1 (P0C1J8), cyp2 (P0C1H7), cyp1 (P0C1H8), cyp8 (P0C1H9), cyp9 (P0C1I0), cyp12 (P0C1I1), cyp10 (P0C1I2), cyp7 (P0C1I3), cyp3 (P0C1I4), cyp14 (P0C1J1), cyp4 (P0C1I5), cyp13 (P0C1I6)
- Rhizorhabdus wittichii (strain DSM 6014 / CCUG 31198 / JCM 15750 / NBRC 105917 / EY 4224 / RW1) (Sphingomonas wittichii): tig (A5V3U6)
- Rhodobacter capsulatus (strain ATCC BAA-309 / NBRC 16581 / SB1003): tig (O68129)
- Rhodococcus erythropolis (strain PR4 / NBRC 100887): tig (C1A1N9)
- Rhodococcus jostii (strain RHA1): tig (Q0SGY9)
- Rhodococcus opacus (strain B4): tig (C1AVQ6)
- Rhodopirellula baltica (strain DSM 10527 / NCIMB 13988 / SH1): tig (Q7URG5)
- Rhodopseudomonas palustris (strain ATCC BAA-98 / CGA009): tig (Q6N5L2)
- Rhodopseudomonas palustris (strain BisA53): tig (Q07NN7)
- Rhodopseudomonas palustris (strain BisB18): tig (Q215J3)
- Rhodopseudomonas palustris (strain BisB5): tig (Q135W6)
- Rhodopseudomonas palustris (strain HaA2): tig (Q2IWZ5)
- Rhodopseudomonas palustris (strain TIE-1): tig (B3Q7P6)
- Rhodospirillum centenum (strain ATCC 51521 / SW): tig (B6ISY8)
- Rhodospirillum rubrum (strain ATCC 11170 / ATH 1.1.1 / DSM 467 / LMG 4362 / NCIMB 8255 / S1): tig (Q2RU46)
- Rickettsia africae (strain ESF-5): tig (C3PLX7)
- Rickettsia akari (strain Hartford): tig (A8GQ54)
- Rickettsia bellii (strain OSU 85-389): tig (A8GUQ0)
- Rickettsia bellii (strain RML369-C): plp (Q1RI35), tig (Q1RGS0), RBE_0327 (Q1RJQ6)
- Rickettsia canadensis (strain McKiel): tig (A8F062)
- Rickettsia conorii (strain ATCC VR-613 / Malish 7): plp (Q92H91), tig (Q92G20), RC0542 (Q92I78)
- Rickettsia felis (strain ATCC VR-1525 / URRWXCal2) (Rickettsia azadi): plp (Q4UKY0), tig (Q4UJV2), RF_0616 (Q4ULV6)
- Rickettsia massiliae (strain Mtu5): tig (A8F2Y2)
- Rickettsia peacockii (strain Rustic): tig (C4K233)
- Rickettsia prowazekii (strain Madrid E): plp (Q9ZCX6), tig (Q9ZCB7), RP395 (Q9ZDD6)
- Rickettsia rickettsii (strain Iowa): tig (B0BVJ0)
- Rickettsia rickettsii (strain Sheila Smith): tig (A8GTZ8)
- Rickettsia typhi (strain ATCC VR-144 / Wilmington): plp (Q68WG0), tig (Q68VS2), RT0383 (Q68WY2)
- Rippkaea orientalis (strain PCC 8801 / RF-1) (Cyanothece sp. (strain PCC 8801)): tig (B7JW76)
- Roseiflexus sp. (strain RS-1): tig (A5UZG3)
- Roseobacter denitrificans (strain ATCC 33942 / OCh 114) (Erythrobacter sp. (strain OCh 114)) (Roseobacter denitrificans): tig (Q164N1)
- Rubrobacter xylanophilus (strain DSM 9941 / JCM 11954 / NBRC 16129 / PRD-1): tig (Q1AVS8)
- Ruegeria pomeroyi (strain ATCC 700808 / DSM 15171 / DSS-3) (Silicibacter pomeroyi): tig (Q5LR43)
- Ruegeria sp. (strain TM1040) (Silicibacter sp.): tig (Q1GHV0)
- Ruminiclostridium cellulolyticum (strain ATCC 35319 / DSM 5812 / JCM 6584 / H10) (Clostridium cellulolyticum): tig (B8I8F4)
- Ruthia magnifica subsp. Calyptogena magnifica: tig (A1AVN5)
- Saccharomyces cerevisiae (strain ATCC 204508 / S288c) (Baker's yeast): CWC27 (Q02770), CPR7 (P47103), CPR8 (P53728), CPR2 (P23285), CPR3 (P25719), CPR5 (P35176), CPR1 (P14832), CPR4 (P25334), ESS1 (P22696), FPR2 (P32472), FPR3 (P38911), FPR4 (Q06205), FPR1 (P20081), CPR6 (P53691), RRD1 (P40454), RRD2 (Q12461)
- Saccharophagus degradans (strain 2-40 / ATCC 43961 / DSM 17024): surA (Q21MS8), tig (Q21KB0)
- Saccharopolyspora erythraea (strain ATCC 11635 / DSM 40517 / JCM 4748 / NBRC 13426 / NCIMB 8594 / NRRL 2338): tig (A4F9F6)
- Saguinus oedipus (Cotton-top tamarin) (Oedipomidas oedipus): FKBP5 (Q9XSI2), PPIA (Q0ZQK3)
- Saimiri boliviensis boliviensis (Bolivian squirrel monkey): FKBP5 (Q9XSH5)
- Salinibacter ruber (strain DSM 13855 / M31): tig (Q2RZ60)
- Salinispora arenicola (strain CNS-205): tig (A8M1L0)
- Salmonella agona (strain SL483): tig (B5EXI7)
- Salmonella arizonae (strain ATCC BAA-731 / CDC346-86 / RSK2980): tig (A9MM24)
- Salmonella choleraesuis (strain SC-B67): surA (Q57TG8), tig (Q57SB6)
- Salmonella dublin (strain CT_02021853): tig (B5FKV2)
- Salmonella enteritidis PT4 (strain P125109): tig (B5QTJ5)
- Salmonella gallinarum (strain 287/91 / NCTC 13346): tig (B5R6U8)
- Salmonella heidelberg (strain SL476): tig (B4T9E2)
- Salmonella newport (strain SL254): tig (B4SWU0)
- Salmonella paratyphi A (strain AKU_12601): tig (B5BD84)
- Salmonella paratyphi A (strain ATCC 9150 / SARB42): surA (Q5PDE6), tig (Q5PFN3)
- Salmonella paratyphi B (strain ATCC BAA-1250 / SPB7): tig (A9MWX9)
- Salmonella paratyphi C (strain RKS4594): tig (C0Q7X2)
- Salmonella schwarzengrund (strain CVM19633): tig (B4TMC5)
- Salmonella typhi: ppiC (P0A266), surA (Q8XEV3), tig (P66933)
- Salmonella typhimurium (strain LT2 / SGSC1412 / ATCC 700720): ppiA (P20753), ppiC (P0A265), surA (Q7CR87), tig (P66932)
- Schistosoma japonicum (Blood fluke): Q27774, Q26516
- Schistosoma mansoni (Blood fluke): Q26565, CYP (Q26551), Q26548
- Schizosaccharomyces pombe (strain 972 / ATCC 24843) (Fission yeast): cyp7 (O42941), cyp9 (O74942), ppi1 (P18253), fkbp39 (O74191), SPAC27F1.06c (Q10175), fkh1 (O42993), pin1 (O74448), cyp4 (O94273), wis2 (Q11004), cyp3 (O74729), ppi1 (P87051), cyp8 (Q09928), cyp6 (Q9UUE4), rrd1 (O36016), rrd2 (Q9P7H4)
- Serratia proteamaculans (strain 568): tig (A8GAQ8)
- Shewanella amazonensis (strain ATCC BAA-1098 / SB2B): tig (A1S4X4)
- Shewanella baltica (strain OS155 / ATCC BAA-1091): tig (A3D304)
- Shewanella baltica (strain OS185): tig (A6WLQ0)
- Shewanella baltica (strain OS195): tig (A9KWH6)
- Shewanella baltica (strain OS223): tig (B8E5F0)
- Shewanella denitrificans (strain OS217 / ATCC BAA-1090 / DSM 15013): surA (Q12K61), tig (Q12LA0)
- Shewanella frigidimarina (strain NCIMB 400): surA (Q07YK0), tig (Q07ZX7)
- Shewanella halifaxensis (strain HAW-EB4): tig (B0TLV0)
- Shewanella loihica (strain ATCC BAA-1088 / PV-4): tig (A3QFX7)
- Shewanella oneidensis (strain ATCC 700550 / JCM 31522 / CIP 106686 / LMG 19005 / NCIMB 14063 / MR-1): surA (Q8EB95), tig (Q8EG20)
- Shewanella pealeana (strain ATCC 700345 / ANG-SQ1): tig (A8H615)
- Shewanella putrefaciens (strain CN-32 / ATCC BAA-453): tig (A4Y5I1)
- Shewanella sediminis (strain HAW-EB3): tig (A8FTH8)
- Shewanella sp. (strain ANA-3): tig (A0KYM0)
- Shewanella sp. (strain MR-4): surA (Q0HLT0), tig (Q0HHA0)
- Shewanella sp. (strain MR-7): surA (Q0HS08), tig (Q0HTK6)
- Shewanella sp. (strain W3-18-1): tig (A1RL90)
- Shewanella woodyi (strain ATCC 51908 / MS32): tig (B1KLT8)
- Shigella boydii serotype 18 (strain CDC 3083-94 / BS512): tig (B2U4P1)
- Shigella boydii serotype 4 (strain Sb227): surA (Q326I0), tig (Q325G5)
- Shigella dysenteriae serotype 1 (strain Sd197): surA (Q32K41), tig (Q32JJ2)
- Shigella flexneri: fklB (P0A9L4), fkpB (P0AEM3), slyD (P0A9L2), surA (P0ABZ9), tig (P0A852)
- Shigella flexneri serotype 5b (strain 8401): tig (Q0T7E7)
- Shigella sonnei (strain Ss046): surA (Q3Z5V6), tig (Q3Z4W7)
- Shouchella clausii (strain KSM-K16) (Alkalihalobacillus clausii): tig (Q5WEN8)
- Sinorhizobium fredii (strain NBRC 101917 / NGR234): tig (C3MBV9)
- Sinorhizobium medicae (strain WSM419) (Ensifer medicae): tig (A6U8Q2)
- Sodalis glossinidius (strain morsitans): surA (Q2NVX4), tig (Q2NV80)
- Solanum lycopersicum (Tomato) (Lycopersicon esculentum): CYP (P21568)
- Solibacter usitatus (strain Ellin6076): tig (Q026Q4)
- Solidesulfovibrio magneticus (strain ATCC 700980 / DSM 13731 / RS-1) (Desulfovibrio magneticus): tig (C4XH04)
- Sphingopyxis alaskensis (strain DSM 13593 / LMG 18877 / RB2256) (Sphingomonas alaskensis): tig (Q1GUW1)
- Spinacia oleracea (Spinach): P83061, P82536, TLP40 (O49939)
- Spodoptera frugiperda (Fall armyworm): FKBP46 (Q26486)
- Staphylococcus aureus (strain COL): SACOL0957 (Q5HHD1), prsA (Q5HET4), tig (Q5HF97)
- Staphylococcus aureus (strain JH1): prsA (A6U2U4), tig (A6U2E3)
- Staphylococcus aureus (strain JH9): tig (A5ITK0)
- Staphylococcus aureus (strain MRSA252): SAR0916 (Q6GID4), prsA (Q6GFL5), tig (Q6GG30)
- Staphylococcus aureus (strain MSSA476): SAS0824 (Q6GAX2), prsA (Q6G894), tig (Q6G8Q0)
- Staphylococcus aureus (strain MW2): MW0836 (Q7A1C0), prsA (P60749), tig (P66935)
- Staphylococcus aureus (strain Mu3 / ATCC 700698): prsA (A7X3U8), tig (A7X397)
- Staphylococcus aureus (strain Mu50 / ATCC 700699): SAV0954 (Q99VD4), prsA (P60747), tig (P66934)
- Staphylococcus aureus (strain N315): SA0815 (Q7A6I1), prsA (P60748), tig (P99080)
- Staphylococcus aureus (strain NCTC 8325 / PS 47): SAOUHSC_00891 (Q2FZU9), prsA (Q2G2S6), tig (Q2FXQ6)
- Staphylococcus aureus (strain Newman): prsA (A6QI23), tig (A6QHK9)
- Staphylococcus aureus (strain USA300 / TCH1516): prsA (A8YY10), tig (A8Z2J6)
- Staphylococcus aureus (strain USA300): SAUSA300_0857 (Q2FIC1), prsA (Q2FFQ5), tig (Q2FG61)
- Staphylococcus aureus (strain bovine RF122 / ET3-1): SAB0821 (Q2YWT2), prsA (Q2YTZ6), tig (Q2YTB4)
- Staphylococcus carnosus (strain TM300): tig (B9DNC1)
- Staphylococcus epidermidis (strain ATCC 12228 / FDA PCI 1200): SE_0648 (Q8CT84), prsA (Q8CNR4), tig (Q8CNY4)
- Staphylococcus epidermidis (strain ATCC 35984 / DSM 28319 / BCRC 17069 / CCUG 31568 / BM 3577 / RP62A): SERP0540 (Q5HQK8), prsA (Q5HN96), tig (Q5HNM8)
- Staphylococcus haemolyticus (strain JCSC1435): SH1997 (Q4L4W9), tig (Q4L716)
- Staphylococcus saprophyticus subsp. saprophyticus (strain ATCC 15305 / DSM 20229 / NCIMB 8711 / NCTC 7292 / S-41): SSP1821 (Q49W93), tig (Q49YA7)
- Stenotrophomonas maltophilia (strain K279a): tig (B2FQR1)
- Stenotrophomonas maltophilia (strain R551-3): tig (B4SLN0)
- Streptococcus agalactiae serotype III (strain NEM316): prsA (Q8E602), tig (Q8E7Q0)
- Streptococcus agalactiae serotype Ia (strain ATCC 27591 / A909 / CDC SS700): prsA (Q3K1P9), tig (Q3K3S4)
- Streptococcus agalactiae serotype V (strain ATCC BAA-611 / 2603 V/R): prsA (Q8E0C6), tig (Q8E292)
- Streptococcus equi subsp. equi (strain 4047): prsA (C0M9L5), tig (C0M8K8)
- Streptococcus equi subsp. zooepidemicus (strain H70): prsA (C0MCT3), tig (C0MFQ7)
- Streptococcus equi subsp. zooepidemicus (strain MGCS10565): prsA (B4U214), tig (B4U4Y3)
- Streptococcus gordonii (strain Challis / ATCC 35105 / BCRC 15272 / CH1 / DL1 / V288): prsA (A8AYJ0), tig (A8AVB8)
- Streptococcus mutans serotype c (strain ATCC 700610 / UA159): prsA (Q8CVC6), tig (Q8CWZ6)
- Streptococcus pneumoniae (strain 70585): prsA (C1C6V8), tig (C1C5D8)
- Streptococcus pneumoniae (strain ATCC 700669 / Spain 23F-1): prsA (B8ZPD9), tig (B8ZLG8)
- Streptococcus pneumoniae (strain ATCC BAA-255 / R6): prsA (Q8DQ24), tig (Q8DR29)
- Streptococcus pneumoniae (strain CGSP14): prsA (B2IPD4), tig (B2ILU5)
- Streptococcus pneumoniae (strain Hungary19A-6): prsA (B1IBE1), tig (B1I9J5)
- Streptococcus pneumoniae (strain JJA): prsA (C1CDX6), tig (C1CCG7)
- Streptococcus pneumoniae (strain P1031): prsA (C1CK62), tig (C1CIQ2)
- Streptococcus pneumoniae (strain Taiwan19F-14): prsA (C1CRR9), tig (C1CPR1)
- Streptococcus pneumoniae serotype 19F (strain G54): tig (B5E7E2)
- Streptococcus pneumoniae serotype 2 (strain D39 / NCTC 7466): prsA (Q04KU8), tig (Q04M73)
- Streptococcus pneumoniae serotype 4 (strain ATCC BAA-334 / TIGR4): prsA (Q97R51), tig (Q97SG9)
- Streptococcus pyogenes serotype M1: prsA1 (P60811), prsA2 (P60812), tig (P0C0E1)
- Streptococcus pyogenes serotype M12 (strain MGAS9429): tig (Q1JK21)
- Streptococcus pyogenes serotype M18 (strain MGAS8232): prsA1 (Q8P0E5), prsA2 (P60813), tig (Q8NZF6)
- Streptococcus pyogenes serotype M2 (strain MGAS10270): tig (Q1JF14)
- Streptococcus pyogenes serotype M28 (strain MGAS6180): tig (Q48RE9)
- Streptococcus pyogenes serotype M3 (strain ATCC BAA-595 / MGAS315): prsA1 (P0DD42), prsA2 (P0DD44), tig (P0DF98)
- Streptococcus pyogenes serotype M3 (strain SSI-1): prsA1 (P0DD43), prsA2 (P0DD45), tig (P0DF99)
- Streptococcus pyogenes serotype M4 (strain MGAS10750): tig (Q1J4W9)
- Streptococcus pyogenes serotype M49 (strain NZ131): tig (B5XIG1)
- Streptococcus pyogenes serotype M5 (strain Manfredo): tig (A2RCL1)
- Streptococcus pyogenes serotype M6 (strain ATCC BAA-946 / MGAS10394): M6_Spy1377 (Q5XAQ1), prsA1 (Q5XBH0), prsA2 (Q5X9P6), tig (Q5XA08)
- Streptococcus sanguinis (strain SK36): prsA (A3CLY1), tig (A3CQB4)
- Streptococcus suis (strain 05ZYH33): tig (A4VT57)
- Streptococcus suis (strain 98HAH33): tig (A4VZE3)
- Streptococcus thermophilus (strain ATCC BAA-250 / LMG 18311): tig (Q5M6C2)
- Streptococcus thermophilus (strain ATCC BAA-491 / LMD-9): tig (Q03MQ9)
- Streptococcus thermophilus (strain CNRZ 1066): tig (Q5M1S9)
- Streptococcus uberis (strain ATCC BAA-854 / 0140J): tig (B9DTJ5)
- Streptomyces antibioticus: cyp18 (P83221)
- Streptomyces anulatus (Streptomyces chrysomallus): fkbP (P28725), ppiA (Q06118), cypB (P77949)
- Streptomyces avermitilis (strain ATCC 31267 / DSM 46492 / JCM 5070 / NBRC 14893 / NCIMB 12804 / NRRL 8165 / MA-4680): tig (Q82CA7)
- Streptomyces coelicolor (strain ATCC BAA-471 / A3(2) / M145): tig (Q9F314)
- Streptomyces griseus subsp. griseus (strain JCM 4626 / CBS 651.72 / NBRC 13350 / KCC S-0626 / ISP 5235): tig (B1VXA5)
- Stutzerimonas stutzeri (strain A1501) (Pseudomonas stutzeri): tig (A4VL77)
- Sulfurimonas denitrificans (strain ATCC 33889 / DSM 1251) (Thiomicrospira denitrificans (strain ATCC 33889 / DSM 1251)): tig (Q30NX0)
- Sulfurovum sp. (strain NBC37-1): tig (A6Q674)
- Sus scrofa (Pig): PPIA (P62936)
- Symbiobacterium thermophilum (strain DSM 24528 / JCM 14929 / IAM 14863 / T): tig (Q67SK1)
- Symphalangus syndactylus (Siamang) (Hylobates syndactylus): PPIA (Q0ZQK6)
- Synechococcus elongatus (strain ATCC 33912 / PCC 7942 / FACHB-805) (Anacystis nidulans R2): rot (P29820), tig (Q935Z3)
- Synechococcus sp. (strain ATCC 27144 / PCC 6301 / SAUG 1402/1) (Anacystis nidulans): tig (Q5N1P5)
- Synechococcus sp. (strain CC9311): tig (Q0IE18)
- Synechococcus sp. (strain CC9605): tig (Q3ANI7)
- Synechococcus sp. (strain CC9902): tig (Q3B0U0)
- Synechococcus sp. (strain JA-2-3B'a(2-13)) (Cyanobacteria bacterium Yellowstone B-Prime): tig (Q2JQ33)
- Synechococcus sp. (strain JA-3-3Ab) (Cyanobacteria bacterium Yellowstone A-Prime): tig (Q2JV31)
- Synechococcus sp. (strain RCC307): tig (A5GQ11)
- Synechococcus sp. (strain WH7803): tig (A5GHT2)
- Synechocystis sp. (strain ATCC 27184 / PCC 6803 / Kazusa): sll0227 (P72704), slr1251 (P73789), sll0408 (Q55118), tig (Q55511)
- Syntrophobacter fumaroxidans (strain DSM 10017 / MPOB): tig (A0LEF2)
- Syntrophomonas wolfei subsp. wolfei (strain DSM 2245B / Goettingen): tig (Q0AWE9)
- Syntrophotalea carbinolica (strain DSM 2380 / NBRC 103641 / GraBd1) (Pelobacter carbinolicus): tig (Q3A3X4)
- Syntrophus aciditrophicus (strain SB): tig (Q2LTK6)
- Taeniopygia guttata (Zebra finch) (Poephila guttata): PIN4 (B5KFL3)
- Teredinibacter turnerae (strain ATCC 39867 / T7901): tig (C5BTI9)
- Theileria annulata: PIN1 (P0DMT5), PIN1 (Q4UG71)
- Thermoanaerobacter pseudethanolicus (strain ATCC 33223 / 39E) (Clostridium thermohydrosulfuricum): tig (B0KBA5)
- Thermoanaerobacter sp. (strain X514): tig (B0K534)
- Thermobifida fusca (strain YX): tig (Q47MU1)
- Thermochaetoides thermophila (strain DSM 1495 / CBS 144.50 / DAOM 24625 / IMI 039719) (Chaetomium thermophilum): FPR4 (G0SC91)
- Thermodesulfovibrio yellowstonii (strain ATCC 51303 / DSM 11347 / YP87): tig (B5YI37)
- Thermomicrobium roseum (strain ATCC 27502 / DSM 5159 / P-2): tig (B9L1E4)
- Thermosynechococcus vestitus (strain NIES-2133 / IAM M-273 / BP-1): tig (Q8DLI3)
- Thermotoga maritima (strain ATCC 43589 / DSM 3109 / JCM 10099 / NBRC 100826 / MSB8): tig (Q9WZF8)
- Thermotoga neapolitana (strain ATCC 49049 / DSM 4359 / NBRC 107923 / NS-E): tig (B9KAT4)
- Thermotoga petrophila (strain ATCC BAA-488 / DSM 13995 / JCM 10881 / RKU-1): tig (A5IJ92)
- Thermotoga sp. (strain RQ2): tig (B1L813)
- Thermus thermophilus (strain ATCC 27634 / DSM 579 / HB8): tig (Q5SKM9)
- Thermus thermophilus (strain ATCC BAA-163 / DSM 7039 / HB27): tig (Q72L16)
- Thioalkalivibrio sulfidiphilus (strain HL-EbGR7): tig (B8GNT7)
- Thiobacillus denitrificans (strain ATCC 25259 / T1): surA (Q3SGF9), tig (Q3SI97)
- Tolumonas auensis (strain DSM 9187 / NBRC 110442 / TA 4): tig (C4LDB2)
- Toxoplasma gondii: Q26994
- Treponema denticola (strain ATCC 35405 / DSM 14222 / CIP 103919 / JCM 8153 / KCTC 15104): tig (Q73M39)
- Treponema pallidum (strain DSM 117211 / Nichols): ppiB (O66105), slyD (O83369), tig (O83519)
- Treponema pallidum subsp. pallidum (strain SS14): tig (B2S3A0)
- Trichlorobacter lovleyi (strain ATCC BAA-1151 / DSM 17278 / SZ) (Geobacter lovleyi): tig (B3E1Z5)
- Trichodesmium erythraeum (strain IMS101): tig (Q118P4)
- Trichophyton mentagrophytes (Arthroderma benhamiae): CPR2 (O93826)
- Trichophyton mentagrophytes (strain ATCC MYA-4681 / CBS 112371) (Arthroderma benhamiae): ARB_01071 (D4AY02)
- Trichormus variabilis (strain ATCC 29413 / PCC 7937) (Anabaena variabilis): tig (Q3M725)
- Triticum aestivum (Wheat): FKBP70 (Q43207)
- Trypanosoma cruzi: MIP (Q09734)
- Unspecified eudicot DB-1992: P35627
- Ureaplasma parvum serovar 3 (strain ATCC 27815 / 27 / NCTC 11736): tig (B1AIY6)
- Ureaplasma parvum serovar 3 (strain ATCC 700970): tig (Q9PQE4)
- Ureaplasma urealyticum serovar 10 (strain ATCC 33699 / Western): tig (B5ZBF7)
- Uromyces fabae (Rust fungus): PIG28 (O00060)
- Variovorax paradoxus (strain S110): tig (C5CJT3)
- Verminephrobacter eiseniae (strain EF01-2): tig (A1WR16)
- Vesicomyosocius okutanii subsp. Calyptogena okutanii (strain HA): tig (A5CXJ7)
- Vibrio atlanticus (strain LGP32) (Vibrio splendidus (strain Mel32)): tig (B7VI01)
- Vibrio campbellii (strain ATCC BAA-1116): tig (A7MV84)
- Vibrio cholerae serotype O1 (strain ATCC 39315 / El Tor Inaba N16961): slyD (Q9KNX6), surA (Q9KUS0), tig (Q9KQS5)
- Vibrio cholerae serotype O1 (strain ATCC 39541 / Classical Ogawa 395 / O395): tig (A5F6X1)
- Vibrio cholerae serotype O1 (strain M66-2): tig (C3LNM7)
- Vibrio parahaemolyticus serotype O3:K6 (strain RIMD 2210633): surA (Q87ST4), tig (Q87R81)
- Vibrio vulnificus (strain CMCP6): surA (Q8DED4), tig (Q8DG25)
- Vibrio vulnificus (strain YJ016): surA (Q7MP84), tig (Q7MMG8)
- Vicia faba (Broad bean) (Faba vulgaris): Q41651, FKBP12 (O04287), FKBP15 (Q41649), P59724
- Wolbachia pipientis subsp. Culex pipiens (strain wPip): tig (B3CLB0)
- Wolbachia pipientis wMel: tig (Q73I58)
- Wolbachia sp. subsp. Brugia malayi (strain TRS): tig (Q5GS82)
- Wolinella succinogenes (strain ATCC 29543 / DSM 1740 / CCUG 13145 / JCM 31913 / LMG 7466 / NCTC 11488 / FDC 602W) (Vibrio succinogenes): tig (Q7M7M4)
- Xanthobacter versatilis: tig (A7ILC5)
- Xanthomonas campestris pv. campestris (strain 8004): surA (Q4UR41), tig (Q4URL3)
- Xanthomonas campestris pv. campestris (strain ATCC 33913 / DSM 3586 / NCPPB 528 / LMG 568 / P 25): surA (Q8PCE1), tig (Q8PBY7)
- Xanthomonas campestris pv. campestris (strain B100): tig (B0RTF8)
- Xanthomonas citri pv. citri (strain 306): surA (Q8PP23), tig (Q8PNI6)
- Xanthomonas euvesicatoria pv. vesicatoria (strain 85-10) (Xanthomonas campestris pv. vesicatoria): surA (Q3BX80), tig (Q3BWQ2)
- Xanthomonas oryzae pv. oryzae (strain KACC10331 / KXO85): surA (Q5GWC1), tig (Q5H435)
- Xanthomonas oryzae pv. oryzae (strain MAFF 311018): surA (Q2NZI6), tig (Q2P6Z1)
- Xanthomonas oryzae pv. oryzae (strain PXO99A): tig (B2SMI4)
- Xenopus laevis (African clawed frog): fkbp1a (O42123)
- Xenopus tropicalis (Western clawed frog) (Silurana tropicalis): pin4 (Q6P4K8)
- Xylella fastidiosa (strain 9a5c): surA (Q9PF40), tig (Q9PE42)
- Xylella fastidiosa (strain M12): tig (B0U5N0)
- Xylella fastidiosa (strain M23): tig (B2I8K2)
- Xylella fastidiosa (strain Temecula1 / ATCC 700964): surA (Q87AJ0), tig (Q87E52)
- Yarrowia lipolytica (strain CLIB 122 / E 150) (Yeast) (Candida lipolytica): CWC27 (Q6CGK4), FPR2 (Q6CGG3), FPR3 (Q6C4C9), FPR1 (Q6CF41), CPR2 (Q6C4W6), CPR6 (Q6CBP4), RRD1 (Q6CFX5), RRD2 (Q6C712)
- Yersinia enterocolitica serotype O:8 / biotype 1B (strain NCTC 13174 / 8081): tig (A1JNN4)
- Yersinia pestis: slyD (Q7CFU4), surA (Q7CG87), tig (Q8ZC64)
- Yersinia pestis (strain Pestoides F): tig (A4TPE4)
- Yersinia pestis bv. Antiqua (strain Angola): tig (A9QZQ4)
- Yersinia pestis bv. Antiqua (strain Antiqua): surA (Q1C0H3), tig (Q1C4K7)
- Yersinia pestis bv. Antiqua (strain Nepal516): surA (Q1CMT0), tig (Q1CL66)
- Yersinia pseudotuberculosis serotype I (strain IP32953): surA (Q66EQ7), tig (Q66DT5)
- Yersinia pseudotuberculosis serotype IB (strain PB1/+): tig (B2K6V6)
- Yersinia pseudotuberculosis serotype O:1b (strain IP 31758): tig (A7FLC5)
- Yersinia pseudotuberculosis serotype O:3 (strain YPIII): tig (B1JHS2)
- Zea mays (Maize): CYP (P21569), Q10724
- Zymomonas mobilis subsp. mobilis (strain ATCC 31821 / ZM4 / CP4): tig (Q5NNZ0)

This is EC 5.2.1.8, peptidylprolyl isomerase.
Other names: cyclophilin; peptidylprolyl cis-trans isomerase; peptidyl-prolyl cis-trans isomerase; PPIase; rotamase
Class: Isomerases (EC 5.-.-.-) > Cis-trans-isomerases (EC 5.2.-.-) > Cis-trans isomerases (EC 5.2.1.-)
Comments:
- The first type of this enzyme found proved to be the protein cyclophilin, which binds the immunosuppressant cyclosporin A.
- Other distinct families of the enzyme exist, one being FK-506 binding proteins (FKBP) and another that includes parvulin from Escherichia coli.
- The three families are structurally unrelated and can be distinguished by being inhibited by cyclosporin A, FK-506 and 5-hydroxy-1,4-naphthoquinone, respectively. (part 2 of 2)
